A glycan

[Properties]
Mass: 3032.7
Composition: (Gal)3 (Glc)8 (LFuc)3 (Xyl)6

Name of this glycan: XXFGXFFGol
KEGG glycan G04802
Also called: (Gal)3 (Glc)8 (LFuc)3 (Xyl)6

[Cross-references]
CCSD
GlyTouCan: G50033AO
JCGGDB: JCGG-STR011212
